peptidoglycan biosynthesis II (staphylococci)

Organisms with evidence: Staphylococcus aureus, Escherichia coli str. K-12 substr. MG1655, Mycobacterium tuberculosis H37Rv, Staphylococcus haemolyticus, Thermotoga maritima
Source: MetaCyc
The source copy stores no step order; order and directions below are inferred from shared metabolites.

Identifier: PWY-5265
Pathway class: Peptidoglycan Biosynthesis
Sub-pathways: UDP-N-acetylmuramoyl-pentapeptide biosynthesis II (lysine-containing); peptidoglycan cross-bridge biosynthesis I (S. aureus)
Expected taxonomic range: Actinobacteria; Bacillota
Key reactions: N-acetylmuramoyl-L-alanyl-D-glutamyl-L-lysyl-(glycine)3-D-alanyl-D-alanine-diphosphoundecaprenyl-N-acetylglucosamine:glycine transferase; N-acetylmuramoyl-L-alanyl-D-glutamyl-L-lysyl-(glycine)-D-alanyl-D-alanine-diphosphoundecaprenyl-N-acetylglucosamine:glycine transferase; N-acetylmuramoyl-L-alanyl-D-glutamyl-L-lysyl-D-alanyl-D-alanine-diphosphoundecaprenyl-N-acetylglucosamine:glycine transferase; glutamate racemase; UDP-N-acetylmuramoyl-L-alanyl-D-glutamate--lysine ligase

Reactions in order:
1. undecaprenyl-diphospho-N-acetylmuramoyl-L-alanyl-γ-D-glutamyl-L-lysyl- D-alanyl-D-alanine + UDP-N-acetyl-α-D-glucosamine => H+ + ditrans,octacis-undecaprenyldiphospho-N-acetyl-(N-acetyl-β-D-glucosaminyl)muramoyl-L-alanyl-γ-D-glutamyl-L-lysyl-D-alanyl-D-alanine + UDP (EC 2.4.1.227; RXN-8976)
   enzyme: UDP-N-acetylglucosamine--N-acetylmuramyl-(pentapeptide) pyrophosphoryl-undecaprenol N-acetylglucosamine transferase [Staphylococcus aureus], encoded by murG (SACOL1453); located in plasma membrane (sensu Gram-positive Bacteria)
   follows step 16
2. L-glutamine + ditrans,octacis-undecaprenyldiphospho-N-acetyl-(N-acetyl-β-D-glucosaminyl)muramoyl-L-alanyl-γ-D-glutamyl-L-lysyl-D-alanyl-D-alanine + ATP + H2O => L-glutamate + ditrans,octacis-undecaprenyldiphospho-N-acetyl-(N-acetylglucosaminyl)muramoyl-L-alanyl-γ-D-isoglutaminyl-L-lysyl-D-alanyl-D-alanine + ADP + phosphate + H+ (EC 6.3.5.13; RXN-20088)
   enzyme: L-glutamate—lipid II transaminase [Staphylococcus aureus], encoded by gatD (Q2FX00) + murT (Q2FWZ9)
3. ditrans,octacis-undecaprenyldiphospho-N-acetyl-(N-acetylglucosaminyl)muramoyl-L-alanyl-γ-D-isoglutaminyl-L-lysyl-D-alanyl-D-alanine + a glycyl-[tRNAGly] => ditrans,octacis-undecaprenyldiphospho-N-acetyl-(N-acetylglucosaminyl)muramoyl-L-alanyl-γ-D-isoglutaminyl-L-lysyl-(N6-glycyl)-D-alanyl-D-alanine + a tRNAGly + H+ (EC 2.3.2.16; RXN-11295)
   enzyme: N-acetylmuramoyl-L-alanyl-D-glutamyl-L-lysyl-D-alanyl-D-alanine-diphosphoundecaprenyl-N-acetylglucosamine:glycine transferase [Staphylococcus aureus], encoded by femX (SAV2262)
4. ditrans,octacis-undecaprenyldiphospho-N-acetyl-(N-acetylglucosaminyl)muramoyl-L-alanyl-γ-D-isoglutaminyl-L-lysyl-(N6-glycyl)-D-alanyl-D-alanine + 2 glycyl-[tRNAGly] => ditrans,octacis-undecaprenyldiphospho-N-acetyl-(N-acetylglucosaminyl)muramoyl-L-alanyl-γ-D-isoglutaminyl-L-lysyl-(glycyl)3-D-alanyl-D-alanine + 2 tRNAGly + 2 H+ (EC 2.3.2.17; RXN-11296)
   enzyme: N-acetylmuramoyl-L-alanyl-D-glutamyl-L-lysyl-(glycine)-D-alanyl-D-alanine-diphosphoundecaprenyl-N-acetylglucosamine:glycine transferase [Staphylococcus aureus], encoded by femA (P0A0A5)
5. ditrans,octacis-undecaprenyldiphospho-N-acetyl-(N-acetylglucosaminyl)muramoyl-L-alanyl-γ-D-isoglutaminyl-L-lysyl-(glycyl)3-D-alanyl-D-alanine + 2 glycyl-[tRNAGly] => ditrans,octacis-undecaprenyldiphospho-N-acetyl-(N-acetylglucosaminyl)muramoyl-L-alanyl-γ-D-isoglutaminyl-L-lysyl-(glycyl)5-D-alanyl-D-alanine + 2 tRNAGly + 2 H+ (EC 2.3.2.18; RXN-11297)
   enzyme: N-acetylmuramoyl-L-alanyl-D-glutamyl-L-lysyl-(glycine)3-D-alanyl-D-alanine-diphosphoundecaprenyl-N-acetylglucosamine:glycine transferase [Staphylococcus aureus], encoded by femB (P0A0A8)
6. ditrans,octacis-undecaprenyldiphospho-N-acetyl-(N-acetylglucosaminyl)muramoyl-L-alanyl-γ-D-isoglutaminyl-L-lysyl-(glycyl)5-D-alanyl-D-alanine + a nascent peptidoglycan (S. aureus) => a nascent peptidoglycan (S. aureus) + di-trans,octa-cis-undecaprenyl diphosphate + H+ (EC 2.4.1.129; RXN-22558)
   enzyme: peptidoglycan glycosyltransferase, gene not recorded
7. a nascent peptidoglycan (S. aureus) + a peptidoglycan internal segment (S. aureus) => a peptidoglycan with D,D cross-link (S. aureus) + D-alanine (EC 3.4.16.4; RXN-11065)
   enzyme: peptidoglycan DD transpeptidase [Staphylococcus aureus], encoded by pbp3 (Q9XDB3), mecA (Q7DHH4); located in plasma membrane (sensu Gram-positive Bacteria)
   enzyme: peptidoglycan DD transpeptidase [Staphylococcus aureus], encoded by pbpA (Q53725), pbp2 (Q9R744), pbp4 (P72355)
8. 2 D-alanine + ATP => H+ + D-alanyl-D-alanine + phosphate + ADP (EC 6.3.2.4; DALADALALIG-RXN)
   enzyme: D-alanine—D-alanine ligase [Escherichia coli], encoded by ddlB (b0092); inhibited by D-cycloserine (competitive), D-cycloserine phosphate, an aminoalkylphosphinate, D-alanyl-D-alanine (noncompetitive); located in cytosol
   enzyme: D-alanine:D-alanine ligase [Staphylococcus aureus], encoded by ddl (SACOL2074); inhibited by D-cycloserine (competitive)
   enzyme: D-alanine--D-alanine ligase [Mycobacterium tuberculosis], encoded by ddl (Rv2981c); activated by K+; inhibited by D-cycloserine (competitive)
   enzyme: D-alanine—D-alanine ligase [Escherichia coli], encoded by ddlA (b0381); inhibited by D-cycloserine (competitive), D-alanyl-D-alanine (noncompetitive), an aminoalkylphosphinate; located in cytosol
9. UDP-N-acetyl-α-D-glucosamine + phosphoenolpyruvate => UDP-N-acetyl-α-D-glucosamine-enolpyruvate + phosphate (EC 2.5.1.7; UDPNACETYLGLUCOSAMENOLPYRTRANS-RXN)
   enzyme: UDP-N-acetylglucosamine enolpyruvyl transferase [Mycobacterium tuberculosis], encoded by murA (Rv1315)
   enzyme: UDP-N-acetylglucosamine 1-carboxyvinyltransferase [Staphylococcus aureus], encoded by murZ (SA1926), murA (SA1902); inhibited by fosfomycin
   enzyme: UDP-N-acetylglucosamine 1-carboxyvinyltransferase [Escherichia coli], encoded by murA (b3189); inhibited by fosfomycin (irreversible), bromoacetate (irreversible), UDP-N-acetyl-α-D-muramate (competitive), UDP-N-acetyl-α-D-glucosamine 3'-phosphate; located in cytosol
10. H+ + NADPH + UDP-N-acetyl-α-D-glucosamine-enolpyruvate => NADP+ + UDP-N-acetyl-α-D-muramate (EC 1.3.1.98; UDPNACETYLMURAMATEDEHYDROG-RXN)
   enzyme: UDP-N-acetylenolpyruvoylglucosamine reductase [Escherichia coli], encoded by murB (b3972); cofactors: FAD; activated by K+, ammonium; located in cytosol
   enzyme: UDP-N-acetylenolpyruvoylglucosamine reductase [Staphylococcus aureus], encoded by murB (P61431); cofactors: FAD; located in cytosol
   enzyme: UDP-N-acetylenolpyruvylglucosamine reductase [Mycobacterium tuberculosis], encoded by murB (B5AFK3)
11. L-alanine + UDP-N-acetyl-α-D-muramate + ATP => H+ + UDP-N-acetyl-α-D-muramoyl-L-alanine + phosphate + ADP (EC 6.3.2.8; UDP-NACMUR-ALA-LIG-RXN)
   enzyme: UDP-N-acetylmuramoyl--L-alanine ligase [Staphylococcus aureus], encoded by murC (O31211)
   enzyme: UDP-N-acetylmuramate--L-alanine ligase [Mycobacterium tuberculosis], encoded by murC (Rv2152c)
   enzyme: UDP-N-acetylmuramate—L-alanine ligase [Escherichia coli], encoded by murC (b0091); cofactors: Mn2+, Mg2+; inhibited by 3-chloro-L-alanine, β-fluoro-L-alanine, 3-nitrilo-L-alanine; located in cytosol
12. L-glutamate <=> D-glutamate (EC 5.1.1.3; GLUTRACE-RXN)
   enzyme: glutamate racemase [Staphylococcus haemolyticus], encoded by murI (P52974)
   enzyme: glutamate racemase [Mycobacterium tuberculosis], encoded by murI (Rv1338); inhibited by 3-chloro-D-alanine
   enzyme: glutamate racemase [Escherichia coli], encoded by murI (b3967); activated by UDP-N-acetyl-α-D-muramoyl-L-alanine
13. UDP-N-acetyl-α-D-muramoyl-L-alanine + D-glutamate + ATP => UDP-N-acetyl-α-D-muramoyl-L-alanyl-D-glutamate + phosphate + ADP + H+ (EC 6.3.2.9; UDP-NACMURALA-GLU-LIG-RXN)
   enzyme: UDP-N-acetylmuramoylalanine--D-glutamate ligase [Staphylococcus aureus], encoded by murD (P0A091); activated by Mg2+ (allosteric), Co2+ (allosteric), Mn2+ (allosteric); located in cytosol
   enzyme: UDP-N-acetylmuramoyl-L-alanine—D-glutamate ligase [Escherichia coli], encoded by murD (b0088); cofactors: K+, Mg2+; inhibited by UDP-N-acetyl-α-D-muramoyl-L-alanyl-D-glutamate, dihydrouridine-diphosphate-N-acetylmuramoyl-L-alanyl-D-glutamate, phosphate; located in cytosol
   enzyme: UDP-N-acetylmuramoylalanine--D-glutamate ligase [Mycobacterium tuberculosis], encoded by murD (Rv2155c)
   follows step 11
14. UDP-N-acetyl-α-D-muramoyl-L-alanyl-D-glutamate + L-lysine + ATP => H+ + phosphate + UDP-N-acetyl-α-D-muramoyl-L-alanyl-γ-D-glutamyl-L-lysine + ADP (EC 6.3.2.7; 6.3.2.7-RXN)
   enzyme: UDP-N-acetylmuramoyl-L-alanyl-D-glutamate--L-lysine ligase [Thermotoga maritima], encoded by murE (TM_0237)
   enzyme: UDP-N-acetylmuramoyl-L-alanyl-D-glutamate--lysine ligase [Staphylococcus aureus], encoded by murE (SACOL1023); located in cytosol
15. UDP-N-acetyl-α-D-muramoyl-L-alanyl-γ-D-glutamyl-L-lysine + D-alanyl-D-alanine + ATP => H+ + UDP-N-acetyl-α-D-muramoyl-L-alanyl-γ-D-glutamyl-L-lysyl-D-alanyl-D-alanine + phosphate + ADP (EC 6.3.2.10; 6.3.2.10-RXN)
   enzyme: UDP-N-acetylmuramoyl-tripeptide--D-alanyl-D-alanine ligase [Staphylococcus aureus], encoded by murF (SAOUHSC_02317); located in cytosol
   follows step 8
16. UDP-N-acetyl-α-D-muramoyl-L-alanyl-γ-D-glutamyl-L-lysyl-D-alanyl-D-alanine + di-trans,octa-cis-undecaprenyl phosphate <=> undecaprenyl-diphospho-N-acetylmuramoyl-L-alanyl-γ-D-glutamyl-L-lysyl- D-alanyl-D-alanine + UMP (EC 2.7.8.13; RXN-8975)
   enzyme: UDP-N-acetylmuramoyl-L-alanyl-D-glutamyl-meso-2,6-diaminopimelyl-D-alanyl-D-alanine:di-trans,poly-cis-undecaprenyl phosphate phospho-N-acetylmuramoyl-pentapeptide-transferase [Staphylococcus aureus], encoded by mraY (P0C1R8); inhibited by a tunicamycin; located in plasma membrane (sensu Gram-positive Bacteria)
17. 2 ditrans,octacis-undecaprenyldiphospho-N-acetyl-(N-acetylglucosaminyl)muramoyl-L-alanyl-γ-D-isoglutaminyl-L-lysyl-(glycyl)5-D-alanyl-D-alanine => H+ + di-trans,octa-cis-undecaprenyl diphosphate + a peptidoglycan dimer (S. aureus) (EC 2.4.1.129; RXN-11291)
   enzyme: peptidoglycan glycosyltransferase [Staphylococcus aureus], encoded by mgt (SAOUHSC_02012); inhibited by moenomycin (competitive)
   enzyme: peptidoglycan glycosyltransferase [Staphylococcus aureus], encoded by pbp2 (Q9R744); activated by Mn2+, Mg2+, Ca2+; inhibited by moenomycin (competitive)
   follows step 5

Genes (24): murG, gatD, murT, femX, femA, femB, pbp3, mecA, pbpA, pbp2, pbp4, ddlB, ddl, ddlA, murA, murZ, murB, murC, murI, murD, murE, murF, mraY, mgt
